# Pramiverine (INN)
KEGG drug D08406
Also called: Sistalgina (TN)

Properties:
  Formula: C21H27N
  Exact mass: 293.2144
  Mol weight: 293.44

Efficacy:
  Antispasmodic

Cross-references:
  CAS: 14334-40-8
  PubChem: 96025092
  LigandBox: D08406
  NIKKAJI: J8.496D
